Glycerol degradation via glycerol kinase pathway in Clostridium acetobutylicum (strain ATCC 824 / DSM 792 / JCM 1419 / IAM 19013 / LMG 5710 / NBRC 13948 / NRRL B-527 / VKM B-1787 / 2291 / W)

Class: Polyol metabolism

Sub-pathway: sn-glycerol 3-phosphate from glycerol
Step 1 of 1: Glycerol kinase, gene glpK (CA_C1321), UniProt Q97JG4, EC 2.7.1.30
  glycerol + ATP = sn-glycerol 3-phosphate + ADP + H(+) [RHEA:21644]
  Regulation: Activated by phosphorylation and inhibited by fructose 1,6-bisphosphate (FBP).
  Function: Key enzyme in the regulation of glycerol uptake and metabolism. Catalyzes the phosphorylation of glycerol to yield sn-glycerol 3-phosphate.
  Evidence for the pathway: by sequence model
